Curated model of A. baumannii AYE (BioModels MODEL2406250007): DG transport
Organism: Acinetobacter baumannii AYE
1 reaction.

reaction | equation | compartment | EC | gene rule | PMID
Deoxyguanosine transport in via proton symport | Deoxyguanosine [extracellular space] + H+ [extracellular space] → Deoxyguanosine [cytosol] + H+ [cytosol] | several | - | - | -